OR3A1 (olfactory receptor, family 3, subfamily A, member 1)
Signalling relations curated in SPIKE. Organism: Homo sapiens.

Member of: Olfactory receptors-F3 (family)
Interacts with: MPDZ [PMID 19909339]